A human disease entry

Genes
  (GSB Ia) G6PC (glucose-6-phosphatase catalytic subunit 1)
  (GSB Ib) SLC37A4 (solute carrier family 37 member 4)
  (GSB IIIa/b) AGL (amylo-alpha-1,6-glucosidase and 4-alpha-glucanotransferase)
  (GSB IV) GBE1 (1,4-alpha-glucan branching enzyme 1)
  (GSB VI) PYGL (glycogen phosphorylase L)
  (GSB IX) PHKA2 (phosphorylase kinase regulatory subunit alpha 2)
  (GSB IXb) PHKB (phosphorylase kinase regulatory subunit beta)
  (GSB IXc) PHKG2 (phosphorylase kinase catalytic subunit gamma 2)
  (GSB 0a) GYS2 (glycogen synthase 2)

Pathways
  Glycolysis / Gluconeogenesis (hsa00010)
  Glucagon signaling pathway (hsa04922)
  Insulin signaling pathway (hsa04910)
  Starch and sucrose metabolism (hsa00500)

Name of this disease: Hepatic glycogen storage disease
KEGG disease H01760
Category: Inherited metabolic disorder

Glycogen storage diseases (GSD) are inherited metabolic disorders of glycogen metabolism. They are divided into types 0 to XV, according to enzyme or transporter deficiency and organ distribution. The hepatic GSDs lead to hepatomegaly and hypoglycemia due to the lack of distribution of glucose to the organism. 80% of hepatic GSD is formed by types I, III, and IX. GSD I involves the liver, kidney and intestine, and the clinical manifestations are hepatomegaly, failure to thrive, hypoglycemia, hyperlactatemia, hyperuricemia and hyperlipidemia. GSD IIIa patients display symptoms and signs due to the enzyme deficiency in liver, skeletal muscle and heart, whereas the remaining patients with GSD IIIb have only liver-related phenotypes. GSD IV usually presents in the first year of life, with hepatomegaly and growth retardation. GSD VI and IX are caused by a deficiency of the liver phosphorylase and phosphorylase kinase system, and with usually moderate symptoms which manifest mainly in childhood.

Subgroups
  von Gierke disease (GSD type I)
  Cori disease, Forbe disease (GSD type III)
  Andersen disease (GSD type IV)
  Hers disease (GSD type VI)
  Phosphorylase kinase deficiency (GSD type IX)
  GSD type 0a

Classification
  Human diseases in ICD-11 classification > 05 Endocrine, nutritional or metabolic diseases > Metabolic disorders > Inborn errors of metabolism > 5C51  Inborn errors of carbohydrate metabolism

Comment
  See also H00069 Glycogen storage diseases (GSD).

Cross-references
  ICD-11: 5C51.3
  MeSH: D006008

References
  Ozen H. Glycogen storage diseases: new perspectives. World J Gastroenterol 13:2541-53 (2007) doi:10.3748/wjg.v13.i18.2541
  Davit-Spraul A et al. Liver glycogen storage diseases due to phosphorylase system deficiencies: diagnosis thanks to non invasive blood enzymatic and molecular studies. Mol Genet Metab 104:137-43 (2011) doi:10.1016/j.ymgme.2011.05.010
  Derks TG and van Rijn M. Lipids in hepatic glycogen storage diseases: pathophysiology, monitoring of dietary management and future directions. J Inherit Metab Dis 38:537-43 (2015) doi:10.1007/s10545-015-9811-2
